# fidgetin
KEGG ortholog K26673
Symbol: FIGN

## Functional classification
- KEGG Orthology (KO) > Brite Hierarchies > Protein families: genetic information processing > Chromosome and associated proteins
- KEGG Orthology (KO) > Brite Hierarchies > Protein families: signaling and cellular processes > Cytoskeleton proteins
- Chromosome and associated proteins > Eukaryotic type > Centrosome formation proteins > Spindle formation proteins
- Cytoskeleton proteins > Eukaryotic cytoskeleton proteins > Microtubules > Tubulin-binding proteins > Microtubule severing proteins

## Genes in model organisms
- Homo sapiens (human): FIGN
- Mus musculus (house mouse): Fign
- Rattus norvegicus (rat): Fign
- Danio rerio (zebrafish): fign

## Cross-references
- GO: 0008568

## References
- Mukherjee S et al. Human Fidgetin is a microtubule severing the enzyme and minus-end depolymerase that regulates mitosis. Cell Cycle 11:2359-66 (2012) doi:10.4161/cc.20849
